Text mining of the figure suggests these Homo sapiens genes: DACH1, SIX1, EYA2, TGFBR1, SMAD5, SMAD1, SMAD2, SMAD3, ZEB1, ZEB2, HMGA2, CDH1

Caption: Integration of RDGN with TGF-β to regulate EMT. Upon ligand binding, TGF-β receptor type I/II (TGFβRI/II) are sequentially phosphorylated, leading to further phosphorylation of smad2/3. Then phosphorylated smad2/3 recruits smad4. The complex translocates into the nucleus to transcriptionally activate mesenchymal genes Snail/Slug, Zeb1, etc., and represses epithelial genes E-cadherin and cytokeratin, leading to the EMT phenotype. DACH1 is reported to repress TGFβRI/II expression, and associates with smad2/3/4 to recruit transcriptional repressors NCoR/mSin to block Smad activation. DACH1 could also recruit transcription repressors to AP-1 protein to indirectly inhibit TGF- activation. In opposite, SIX/EYA complex up-regulates the expressions of TGFβRI/II and smad3, and down-regulates smad7, enhancing the activation of TGF-β. RDGN, Retinal Determination Gene Network; TGF-β, transforming growth factors β; EMT, epithelial-mesenchymal transition.
Paper: Interplay of retinal determination gene network with TGF-β signaling pathway in epithelial-mesenchymal transition. Yu Liu, et al. Stem Cell Investig. 2015;2:12. PMC4923650, F1
Pathway figure: Integration of RDGN with TGFB to regulate EMT
